BCOR: innate immunity interactions
Curated in InnateDB. Organism: Homo sapiens.

- RNF2 (RING1B physically associates with BCOR (physical association). anti bait coimmunoprecipitation, epithelial cell, prostate gland, PMID 24457600